RHEA:52536: dGTP + adenosine = dGDP + AMP + H(+)

Left side:
- dGTP [dGTP(4−)]: CHEBI:61429; formula C10H12N5O13P3, charge -4; SMILES Nc1nc2c(ncn2[C@H]2C[C@H](O)[C@@H](COP(=O)([O-])OP(=O)([O-])OP(=O)([O-])[O-])O2)c(=O)[nH]1
- adenosine: CHEBI:16335; formula C10H13N5O4, charge 0; SMILES Nc1ncnc2c1ncn2[C@@H]1O[C@H](CO)[C@@H](O)[C@H]1O
Right side:
- dGDP [dGDP(3−)]: CHEBI:58595; formula C10H12N5O10P2, charge -3; SMILES Nc1nc2c(ncn2[C@H]2C[C@H](O)[C@@H](COP(=O)([O-])OP(=O)([O-])[O-])O2)c(=O)[nH]1
- AMP [adenosine 5'-monophosphate(2−)]: CHEBI:456215; formula C10H12N5O7P, charge -2; SMILES Nc1ncnc2c1ncn2[C@@H]1O[C@H](COP(=O)([O-])[O-])[C@@H](O)[C@H]1O
- H(+) [hydron]: CHEBI:15378; formula H, charge 1; SMILES [H+]
Reaction SMILES (left to right): N/C1=N/C2=C(N=CN2[C@H]2C[C@H](O)[C@@H](COP(=O)([O-])OP(=O)([O-])OP(=O)([O-])[O-])O2)C(=O)N1.NC1=C2N=CN([C@@H]3O[C@H](CO)[C@@H](O)[C@H]3O)C2=NC=N1>>N/C1=N/C2=C(N=CN2[C@H]2C[C@H](O)[C@@H](COP(=O)([O-])OP(=O)([O-])[O-])O2)C(=O)N1.NC1=NC=NC2=C1N=CN2[C@@H]1O[C@H](COP(=O)([O-])[O-])[C@@H](O)[C@H]1O.[H+]
Status: approved, chemically balanced.

Enzymes curated in Swiss-Prot (4 proteins, 4 organisms):
- Mycobacterium tuberculosis (strain ATCC 25177 / H37Ra): adoK, Adenosine kinase (A5U4N0; experimental; PMID:14594827)
- Mycobacterium tuberculosis (strain ATCC 25618 / H37Rv): adoK, Adenosine kinase (P9WID5; experimental; PMID:14594827)
- Mycobacterium bovis (strain ATCC BAA-935 / AF2122/97): adoK, Adenosine kinase (P83736; by similarity)
- Mycobacterium tuberculosis (strain CDC 1551 / Oshkosh): adoK, Adenosine kinase (P9WID4; by similarity)

Literature: PMID:14594827
